Cxcl12 (MGI:MGI:103556)
Organism: Mus musculus
Type: Gene Ontology causal activity model

Annotated activities:
- Cxcl12 has chemokine activity [PMID 12183377]
- Cxcl12 acts causally upstream of or within positive regulation of calcium ion import [PMID 8962122]
- Cxcl12 acts causally upstream of or within positive regulation of myoblast fusion [PMID 23844157]
- Cxcl12 acts causally upstream of or within branching involved in blood vessel morphogenesis (occurs in midgut) [PMID 15626744]
- Cxcl12 acts causally upstream of or within T cell proliferation (acts on population of T cell) [PMID 12707343]
- Cxcl12 acts causally upstream of or within motor neuron axon guidance (occurs in motor neuron; occurs in neural tube lateral wall) [PMID 16129397]
- Cxcl12 acts causally upstream of or within branching involved in blood vessel morphogenesis (occurs in arterial system) [PMID 15626744]
- Cxcl12 acts causally upstream of or within positive regulation of cell adhesion [PMID 23620790]
- Cxcl12 acts causally upstream of or within primordial germ cell migration [PMID 12900445]
- Cxcl12 acts causally upstream of or within ameboidal-type cell migration (occurs in midgut; results in movement of blood vessel endothelial cell) [PMID 15626744]
- Cxcl12 acts causally upstream of or within germ cell development [PMID 12900445]
- Cxcl12 acts causally upstream of or within motor neuron axon guidance (occurs in motor neuron; occurs in neural tube floor plate) [PMID 16129397]
- Cxcl12 acts causally upstream of or within positive regulation of cell migration [PMID 12900445]
- Cxcl12 acts causally upstream of or within positive regulation of T cell migration [PMID 23620790]
- Cxcl12 acts causally upstream of or within regulation of cell migration [PMID 12183377]
- Cxcl12 acts causally upstream of or within positive regulation of ERK1 and ERK2 cascade (occurs in fibroblast) [PMID 22956548]
- Cxcl12 acts causally upstream of or within induction of positive chemotaxis [PMID 12900445]
- Cxcl12 acts causally upstream of or within cell-cell adhesion [PMID 20847314]
- Cxcl12 acts causally upstream of or within positive regulation of chemotaxis (occurs in fibroblast) [PMID 22956548]
- Cxcl12 acts causally upstream of or within positive regulation of phosphatidylinositol 3-kinase/protein kinase B signal transduction (occurs in fibroblast) [PMID 22956548]
- Cxcl12 acts causally upstream of or within brain development (results in development of dentate gyrus) [PMID 12183377]
- Cxcl12 acts causally upstream of or within ameboidal-type cell migration (occurs in arterial system; results in movement of blood vessel endothelial cell) [PMID 15626744]
- Cxcl12 acts causally upstream of or within negative regulation of cell population proliferation (occurs in fibroblast) [PMID 22956548]
Other statements:
- Cxcl12 (located in external side of plasma membrane (part of T cell; part of spleen)) [PMID 19008373]